Ckap4 (MGI:MGI:2444926)
Organism: Mus musculus
Type: Gene Ontology causal activity model

Annotated activities:
- Ckap4 has no recorded biological process [GO_REF:0000015]
Other statements:
- Ckap4 (located in cell surface) [GO_REF:0000008]
- Ckap4 (located in endoplasmic reticulum) [PMID 14645249]